# hsa-miR-629-3p

Organism: Homo sapiens
Source: DIANA-TarBase

Experimentally supported targets (18):
PABPN1, KCNN3, SPTY2D1, ZNF318, LY9, EIF4B, NCOA2, INPP5A, MPRIP, SRMS, CABLES1, IRF9, SAMD12, DHX16, F11R, RYR2, ANKRD52, CDK6
